Pathway: protoporphyrin-IX biosynthesis
Organism: Neisseria meningitidis serogroup B (strain ATCC BAA-335 / MC58)

Class: Porphyrin-containing compound metabolism

Sub-pathway: 5-aminolevulinate from L-glutamyl-tRNA(Glu)
Step 1 of 2: Glutamyl-tRNA reductase, gene hemA (NMB0576), UniProt P56994, EC 1.2.1.70
  (S)-4-amino-5-oxopentanoate + tRNA(Glu) + NADP(+) = L-glutamyl-tRNA(Glu) + NADPH + H(+) [RHEA:12344]
  Evidence for the pathway: by sequence model
Step 2 of 2: Glutamate-1-semialdehyde 2,1-aminomutase, gene hemL (NMB1864), UniProt Q9JXW0, EC 5.4.3.8
  (S)-4-amino-5-oxopentanoate = 5-aminolevulinate [RHEA:14265]
  Cofactors: pyridoxal 5'-phosphate
  Location: Cytoplasm
  Evidence for the pathway: by sequence model

Sub-pathway: coproporphyrinogen-III from 5-aminolevulinate
Step 2 of 4: Porphobilinogen deaminase, gene hemC (NMB0539), UniProt Q9K0P6, EC 2.5.1.61
  4 porphobilinogen + H2O = hydroxymethylbilane + 4 NH4(+) [RHEA:13185]
  Cofactors: dipyrromethane
  Function: Tetrapolymerization of the monopyrrole PBG into the hydroxymethylbilane pre-uroporphyrinogen in several discrete steps.
Step 4 of 4: Uroporphyrinogen decarboxylase, gene hemE (NMB0781), UniProt Q9K041, EC 4.1.1.37
  uroporphyrinogen III + 4 H(+) = coproporphyrinogen III + 4 CO2 [RHEA:19865]
  Location: Cytoplasm
  Function: Catalyzes the decarboxylation of four acetate groups of uroporphyrinogen-III to yield coproporphyrinogen-III.
  Evidence for the pathway: by sequence model
